Setd7 (MGI:MGI:1920501)
GO-CAM causal activity model. Organism: Mus musculus.

Annotated activities:
- Setd7 acts causally upstream of or within DNA damage response [PMID 23509280]
- Setd7 acts causally upstream of or within heterochromatin organization [PMID 23509280]
- Setd7 acts causally upstream of or within chromatin organization [PMID 23509280]
- Setd7 acts causally upstream of or within obsolete negative regulation of transferase activity [PMID 23509280]
- Setd7 has protein binding; input Suv39h1 [PMID 23509280]
- Setd7 has protein-lysine N-methyltransferase activity; causally upstream of or within peptidyl-lysine methylation; input Suv39h1 [PMID 23509280]